Organism: Homo sapiens

Receptors in cell-cell communication lists:
SLC2A1 (Solute carrier family 2, facilitated glucose transporter member 1): listed by MEBOCOST; metabolite transporter
SLC2A2 (Solute carrier family 2, facilitated glucose transporter member 2): listed by MEBOCOST; metabolite transporter
SLC2A4 (Solute carrier family 2, facilitated glucose transporter member 4): listed by MEBOCOST; metabolite transporter

Ligand: Glucosamine